MNXR156885: Lipopolysacharide LPS from P putida KT2440 exchange

Reaction: Lipopolysacharide LPS from P putida KT2440 (MNXM1093316) [side 1] = Lipopolysacharide LPS from P putida KT2440 (MNXM1093316) [side 2]
Mass and charge balanced. Transport between compartments.
Compounds:
- Lipopolysacharide LPS from P putida KT2440 (MNXM1093316; biggM:lpspput)

The same reaction in each source database:
- BiGG EX_lpspput_e (Lipopolysacharide LPS from P putida KT2440 exchange): Lipopolysacharide  LPS  from P putida KT2440 [model boundary] = Lipopolysacharide  LPS  from P putida KT2440 [extracellular]
